Diamide
Rattus norvegicus, Comparative Toxicogenomics Database, MeSH D003958

Diamide results in increased oxidation of protein:
- Ppif, Prdx3, Txn2 (PMID 26975474)

Diamide results in increased activity of protein:
- Gclc (PMID 15115889)
- Mgst1 (PMID 18634816)

Diamide results in increased expression of mRNA:
- Gclc, Gclm (PMID 15115889)

Diamide results in increased expression of protein:
- Gclc, Gclm (PMID 15115889)

Interactions in context:
- Bongkrekic Acid inhibits the reaction [[Diamide co-treated with Glutathione] results in increased activity of MGST1 protein] (PMID 18634816)
- Cyclosporine inhibits the reaction [[Diamide co-treated with Glutathione] results in increased activity of MGST1 protein] (PMID 18634816)
- [Diamide co-treated with Glutathione] results in increased activity of MGST1 protein (PMID 18634816)
- Glutathione promotes the reaction [Diamide results in decreased activity of OGDH protein] (PMID 12680778)

Effects on cell and tissue processes:
- Bongkrekic Acid inhibits the reaction [[Diamide co-treated with Glutathione] results in increased positive regulation of release of cytochrome c from mitochondria], in Liver, Mitochondria, Liver (PMID 18634816)
- Cyclosporine inhibits the reaction [[Diamide co-treated with Glutathione] results in increased positive regulation of release of cytochrome c from mitochondria], in Liver, Mitochondria, Liver (PMID 18634816)
- [[Diamide co-treated with Glutathione] results in increased activity of MGST1 protein] which results in increased positive regulation of release of cytochrome c from mitochondria, in Liver, Mitochondria, Liver (PMID 18634816)
- MGST1 protein affects the reaction [[[Diamide co-treated with Glutathione] results in increased activity of MGST1 protein] which results in increased positive regulation of release of cytochrome c from mitochondria], in Liver, Mitochondria, Liver (PMID 18634816)
